Pathway: pyridoxine 5'-phosphate biosynthesis
Organism: Azoarcus olearius

Class: Cofactor biosynthesis

Sub-pathway: pyridoxine 5'-phosphate from D-erythrose 4-phosphate
Step 4 of 5: 4-hydroxythreonine-4-phosphate dehydrogenase, gene pdxA (azo2885), UniProt A1K9J6, EC 1.1.1.262
  4-(phosphooxy)-L-threonine + NAD(+) = 3-amino-2-oxopropyl phosphate + CO2 + NADH [RHEA:32275]
  Cofactors: Zn(2+), Mg(2+), Co(2+)
  Location: Cytoplasm
  Function: Catalyzes the NAD(P)-dependent oxidation of 4-(phosphooxy)-L-threonine (HTP) into 2-amino-3-oxo-4-(phosphooxy)butyric acid which spontaneously decarboxylates to form 3-amino-2-oxopropyl phosphate (AHAP).
  Evidence for the pathway: by sequence model
Step 5 of 5: Pyridoxine 5'-phosphate synthase, gene pdxJ (azo1645), UniProt A1K607, EC 2.6.99.2
  3-amino-2-oxopropyl phosphate + 1-deoxy-D-xylulose 5-phosphate = pyridoxine 5'-phosphate + phosphate + 2 H2O + H(+) [RHEA:15265]
  Location: Cytoplasm
  Evidence for the pathway: by sequence model
